colupulone and cohumulone biosynthesis

Organisms with evidence: Humulus lupulus
Source: MetaCyc

Identifier: PWY-5133
Synonyms: bitter acid biosynthesis
Pathway class: Terpenophenolic Biosynthesis
Part of: superpathway of bitter acids biosynthesis
Linked pathways: isobutanoyl-CoA -> L-valine degradation I; malonyl-CoA -> fatty acid biosynthesis initiation (type II)
Expected taxonomic range: Cannabaceae

Steps:
1. ATP + isobutanoate + coenzyme A => diphosphate + AMP + isobutanoyl-CoA (EC 6.2.1.1; RXN-18447)
   enzyme: isobutanoate--CoA ligase [Humulus lupulus], encoded by CCL4 (M4IQQ5)
2. isobutanoyl-CoA + 3 malonyl-CoA + 3 H+ => phlorisobutanophenone + 3 CO2 + 4 coenzyme A (EC 2.3.1.156; RXN-7805)
   enzyme: isobutanoyl-CoA synthase, gene not recorded (protein phloroisovalerophenone synthase)
   enzyme: phlorisobutyrophenone synthase [Humulus lupulus], encoded by VPS (O80400)
3. prenyl diphosphate + phlorisobutanophenone => diphosphate + 4-prenylphlorisobutyrophenone + H+ (EC 2.5.1.136; RXN-7812)
   enzyme: phlorisobutyrophenone dimethylallyltransferase [Humulus lupulus], encoded by PT1L (A0A0B5A051); cofactors: Mg2+; located in plastid membrane
   enzyme: phlorisobutyrophenone dimethylallyltransferase, gene not recorded (protein 2-acylphloroglucinol 4-prenyltransferase); activated by Fe2+
4. prenyl diphosphate + 4-prenylphlorisobutyrophenone => diphosphate + deoxycohumulone (EC 2.5.1.137; RXN-7813)
   enzyme: 4-prenylphlorisobutyrophenone 6-prenyltransferase [Humulus lupulus], encoded by PT2 (A0A0B4ZTQ2); cofactors: Mg2+
5. deoxycohumulone + oxygen + a reduced unknown electron carrier => cohumulone + H2O + an oxidized unknown electron carrier (EC 1.14.99.M4; RXN-7809)
   enzyme: deoxycohumulone hydroxylase, gene not recorded (protein 2-acyl-4,6-diprenylphloroglucinol hydroxylase)
6. prenyl diphosphate + deoxycohumulone => diphosphate + colupulone (EC 2.5.1.137; RXN-18449)
   enzyme: deoxycohumulone 6-prenyltransferase [Humulus lupulus], encoded by PT2 (A0A0B4ZTQ2); cofactors: Mg2+
   follows step 4

Genes (4): CCL4, VPS, PT1L, PT2
